Apoptotic signaling pathway
p53 and Myofibroblast Apoptosis in Organ Fibrosis. Kealan McElhinney, et al. Int J Mol Sci. 2023 Apr;24(7). PMC10095465, F1

Apoptotic signaling pathway. “Extrinsic” and “intrinsic” pathways both activate caspases. Cross-activation between pathways is made possible through BID (a BCL-2 family member protein). BCL-2 proteins act within the mitochondrion with the relative expression of pro- and anti-apoptotic proteins determining if the apoptotic threshold is crossed and MOMP can proceed.

Possible Homo sapiens genes, matched automatically to the figure's text: MCL1, BAD, BID, TNF, FAS, TRADD, FADD, BAX, BMF, HRK, XIAP
